Pathway figure: Compound-potential targets-disease network (Blue diamond represents compound target; red circle represents pathway; purple hexagon represents disease)
Paper: Exploring the Therapeutic Composition and Mechanism of Jiang-Suan-Chu-Bi Recipe on Gouty Arthritis Using an Integrated Approach Based on Chemical Profile, Network Pharmacology and Experimental Support Using Molecular Cell Biology. Nan Xiao, et al. Front Pharmacol. 2019;10:1626. PMC7005212, F4
Text mining of the figure suggests these Homo sapiens genes: RELA, TNF, MAOA, PTGS2, ACD
